iUMN146_1321: Methylglyoxal Metabolism
Organism: Escherichia coli UM146
9 reactions and 8 genes.

reaction | equation | compartment | EC | gene rule | PMID
AACTOOR: Aminoacetone:oxygen oxidoreductase(deaminating)(flavin-containing) | Aminoacetone + H2O + O2 → Hydrogen peroxide + Methylglyoxal + Ammonium | cytosol | 1.4.3.4, 1.4.3.21, 1.4.3.6 | - | -
ALR2: Aldose reductase (methylglyoxal) | H+ + Methylglyoxal + NADPH → Acetol cytosol + NADP+ | cytosol | 1.1.1.- | dkgA or dkgB or UM146_08240 or UM146_01355 | -
GLYOX3: Glyoxalase III | H2O + Methylglyoxal → H+ + D-Lactate | cytosol | 4.2.1.130 | - | -
LALDO2x: D-Lactaldehyde:NAD+ 1-oxidoreductase | H+ + Methylglyoxal + NADH → D-Lactaldehyde + NAD+ | cytosol | 1.1.1.79, 1.1.1.78 | gldA | -
LCARR: Lacaldehyde reductase (R-propane-1,2-diol forming) | H+ + D-Lactaldehyde + NADH ⇌ (R)-Propane-1,2-diol + NAD+ | cytosol | 1.1.1.77 | - | -
LALDO3: L-Lactaldehyde:NADP+ 1-oxidoreductase | H+ + Methylglyoxal + NADPH → L-Lactaldehyde + NADP+ | cytosol | 1.1.1.283, 1.2.1.49 | - | -
LGTHL: Lactoylglutathione lyase | Reduced glutathione + Methylglyoxal → (R)-S-Lactoylglutathione | cytosol | 4.4.1.5 | UM146_08895 | -
GLYOX: Hydroxyacylglutathione hydrolase | H2O + (R)-S-Lactoylglutathione → Reduced glutathione + H+ + D-Lactate | cytosol | 3.1.2.6 | UM146_16265 | -
MGSA: Methylglyoxal synthase | Dihydroxyacetone phosphate → Methylglyoxal + Phosphate | cytosol | 4.2.3.3 | mgsA | -